Phenylalanine, tyrosine and tryptophan biosynthesis in Escherichia coli
Subsystem of Escherichia_coli_MG1655_HMOs (BioModels MODEL2405300001), a genome-scale metabolic model of Escherichia coli. It holds 20 reactions and 24 genes.
The model assigns no subsystems; reactions are grouped by the KEGG pathway of their KEGG reaction, so a group may be only a fragment of its pathway.

1. 3-deoxy-D-arabino-heptulosonate 7-phosphate synthetase, EC 2.5.1.54
   D-Erythrose 4-phosphate + H2O + Phosphoenolpyruvate => 2-Dehydro-3-deoxy-D-arabino-heptonate 7-phosphate + Phosphate  (cytosol)
   Genes: NP_415275.1 or NP_416219.1 or NP_417092.1
   Rhea 14717, 14718; KEGG R01826; MetaNetX MNXR97218

2. 3-dehydroquinate synthase, EC 4.2.3.4
   2-Dehydro-3-deoxy-D-arabino-heptonate 7-phosphate => 3-Dehydroquinate + Phosphate  (cytosol)
   Genes: NP_417848.1
   Rhea 21968, 21969; KEGG R03083; MetaNetX MNXR97447

3. 3-dehydroquinate dehydratase, irreversible, EC 4.2.1.10
   3-Dehydroquinate => 3-Dehydroshikimate + H2O  (cytosol)
   Genes: NP_416208.1 or NP_417083.1
   Rhea 21096, 21097; KEGG R03084; MetaNetX MNXR97449

4. Shikimate dehydrogenase, EC 1.1.1.25, 1.1.1.282
   3-Dehydroshikimate + H+ + NADPH <=> NADP+ + Shikimate  (cytosol)
   Genes: NP_416207.1 or NP_417740.1
   Rhea 17737, 17738; KEGG R02413; MetaNetX MNXR104378

5. Shikimate kinase, EC 2.7.1.71
   ATP + Shikimate => ADP + H+ + Shikimate 5-phosphate  (cytosol)
   Genes: NP_414922.1 or YP_026215.2
   Rhea 13121, 13122; KEGG R02412; MetaNetX MNXR104379

6. 3-phosphoshikimate 1-carboxyvinyltransferase, EC 2.5.1.19
   Phosphoenolpyruvate + Shikimate 5-phosphate <=> 5-O-(1-Carboxyvinyl)-3-phosphoshikimate + Phosphate  (cytosol)
   Genes: NP_415428.1
   Rhea 21256, 21257; KEGG R03460; MetaNetX MNXR103226

7. Chorismate synthase, EC 4.2.3.5
   5-O-(1-Carboxyvinyl)-3-phosphoshikimate => Chorismate + Phosphate  (cytosol)
   Genes: NP_416832.1
   Rhea 21020, 21021; KEGG R01714; MetaNetX MNXR96709

8. Anthranilate synthase, EC 4.1.3.27
   Chorismate + L-Glutamine => Anthranilate + L-Glutamate + H+ + Pyruvate  (cytosol)
   Genes: NP_415321.1 or NP_415779.1 or (NP_415779.1 and NP_415780.1)
   Rhea 21732, 21733; KEGG R00986; MetaNetX MNXR95843

9. Anthranilate phosphoribosyltransferase, EC 2.4.2.18
   Anthranilate + 5-Phospho-alpha-D-ribose 1-diphosphate => Diphosphate + N-(5-Phospho-D-ribosyl)anthranilate  (cytosol)
   Genes: NP_415321.1 or NP_415779.1
   Rhea 11768, 11769; KEGG R01073; MetaNetX MNXR95842

10. Phosphoribosylanthranilate isomerase (irreversible), EC 5.3.1.24
   N-(5-Phospho-D-ribosyl)anthranilate => 1-(2-Carboxyphenylamino)-1-deoxy-D-ribulose 5-phosphate  (cytosol)
   Genes: NP_415778.3
   Rhea 21540, 21541; KEGG R03509; MetaNetX MNXR103156

11. Indole-3-glycerol-phosphate synthase, EC 4.1.1.48
   1-(2-Carboxyphenylamino)-1-deoxy-D-ribulose 5-phosphate + H+ => C'-(3-Indolyl)-glycerol 3-phosphate + CO2 + H2O  (cytosol)
   Genes: NP_415778.3
   Rhea 23476, 23477; KEGG R03508; MetaNetX MNXR100814

12. Tryptophan synthase (indoleglycerol phosphate), EC 4.2.1.20
   C'-(3-Indolyl)-glycerol 3-phosphate + L-Serine => Glyceraldehyde 3-phosphate + H2O + L-Tryptophan  (cytosol)
   Genes: NP_415777.1 or (NP_415776.1 and NP_415777.1)
   Rhea 10532, 10533; KEGG R02722; MetaNetX MNXR104343

13. Tryptophan synthase (indoleglycerol phosphate), EC 4.1.2.8, 4.2.1.20
   C'-(3-Indolyl)-glycerol 3-phosphate => Glyceraldehyde 3-phosphate + Indole  (cytosol)
   Genes: NP_415777.1 or (NP_415776.1 and NP_415777.1)
   Rhea 14081, 14082; KEGG R02340; MetaNetX MNXR99889

14. Tryptophan synthase (indole), EC 4.2.1.122, 4.2.1.20
   Indole + L-Serine => H2O + L-Tryptophan  (cytosol)
   Genes: NP_415777.1 or (NP_415776.1 and NP_415777.1)
   Rhea 26434, 26435; KEGG R00674; MetaNetX MNXR104946

15. Phenylalanine transaminase, EC 2.6.1.1, 2.6.1.5, 2.6.1.57, 2.6.1.9
   2-Oxoglutarate + L-Phenylalanine <=> L-Glutamate + Phenylpyruvate  (cytosol)
   Genes: NP_415133.1 or NP_415448.1 or NP_418478.1 or YP_026247.1
   Rhea 25152, 25153; KEGG R00694; MetaNetX MNXR126234

16. Tyrosine transaminase, EC 2.6.1.1, 2.6.1.5, 2.6.1.57, 2.6.1.9
   2-Oxoglutarate + L-Tyrosine <=> 3-(4-Hydroxyphenyl)pyruvate + L-Glutamate  (cytosol)
   Genes: NP_415133.1 or NP_415448.1 or NP_418478.1 or YP_026247.1
   Rhea 15093, 15094; KEGG R00734; MetaNetX MNXR105000

17. Chorismate mutase, EC 5.4.99.5
   Chorismate => Prephenate  (cytosol)
   Genes: NP_417090.1 or NP_417091.1
   Rhea 13897, 13898; KEGG R01715; MetaNetX MNXR96708

18. Prephenate dehydrogenase, EC 1.3.1.12
   NAD+ + Prephenate => 3-(4-Hydroxyphenyl)pyruvate + CO2 + NADH  (cytosol)
   Genes: NP_417091.1
   Rhea 13869, 13870; KEGG R01728; MetaNetX MNXR103121

19. Prephenate dehydratase, EC 4.2.1.51, 4.2.1.91
   H+ + Prephenate => CO2 + H2O + Phenylpyruvate  (cytosol)
   Genes: NP_417090.1
   Rhea 21648, 21649; KEGG R01373; MetaNetX MNXR126086

20. Quinate dehydrogenase, EC 1.1.1.24, 1.1.1.282
   NAD+ + Quinate => 3-Dehydroquinate + H+ + NADH  (cytosol)
   Genes: NP_416207.1
   Rhea 22364, 22365; KEGG R01872; MetaNetX MNXR103398

Genes: NP_415321.1, NP_415779.1, NP_415780.1, NP_417090.1, NP_417091.1, NP_416832.1, NP_415275.1, NP_416219.1, NP_417092.1, NP_417848.1, NP_416208.1, NP_417083.1, NP_415778.3, NP_415133.1, NP_415448.1, NP_418478.1, YP_026247.1, NP_415428.1, NP_416207.1, NP_417740.1, NP_414922.1, YP_026215.2, NP_415777.1, NP_415776.1